Chorismate biosynthesis in Dictyoglomus turgidum (strain DSM 6724 / Z-1310)

Class: Metabolic intermediate biosynthesis

Sub-pathway: chorismate from D-erythrose 4-phosphate and phosphoenolpyruvate
Step 2 of 7: 3-dehydroquinate synthase, gene aroB (Dtur_1056), UniProt B8E259, EC 4.2.3.4
  7-phospho-2-dehydro-3-deoxy-D-arabino-heptonate = 3-dehydroquinate + phosphate [RHEA:21968]
  Cofactors: Co(2+), Zn(2+), NAD(+)
  Location: Cytoplasm
  Evidence for the pathway: by sequence model
Step 3 of 7: 3-dehydroquinate dehydratase, gene aroQ (Dtur_1456), UniProt B8E0Z3, EC 4.2.1.10
  3-dehydroquinate = 3-dehydroshikimate + H2O [RHEA:21096]
  Evidence for the pathway: by sequence model
Step 4 of 7: Shikimate dehydrogenase (NADP(+)), gene aroE (Dtur_1054), UniProt B8E257, EC 1.1.1.25
  shikimate + NADP(+) = 3-dehydroshikimate + NADPH + H(+) [RHEA:17737]
  Evidence for the pathway: by sequence model
Step 5 of 7: Shikimate kinase, gene aroK (Dtur_1457), UniProt B8E0Z4, EC 2.7.1.71
  shikimate + ATP = 3-phosphoshikimate + ADP + H(+) [RHEA:13121]
  Cofactors: Mg(2+)
  Location: Cytoplasm
  Function: Catalyzes the specific phosphorylation of the 3-hydroxyl group of shikimic acid using ATP as a cosubstrate.
  Evidence for the pathway: by sequence model
